Atp1a3 mouse PMID:19666602
Organism: Mus musculus
Type: Gene Ontology causal activity model
Gene products: Atp1a3

Activities:
1. activity of Atp1a3 [PMID 19666602]
   occurs in: CA1 pyramidal cell layer [PMID 19666602]
   is causally upstream of or within transmission of nerve impulse [PMID 19666602]
2. activity of Atp1a3 [PMID 19666602]
   occurs in: hippocampus [PMID 19666602]
   is causally upstream of or within neurogenesis [PMID 19666602]
3. P-type sodium:potassium-exchanging transporter activity, enabled by Atp1a3 [PMID 19666602]
   occurs in: brain [PMID 19666602]
Other statements:
- Atp1a3
- hippocampus
- molecular_function
- neurogenesis